Pathway figure: Dietary perennial ryegrass improves meat quality: insights into the gut-muscle axis in geese
Paper: Dietary perennial ryegrass improves meat quality: insights into the gut-muscle axis in geese. Zeshan Zulfiqar, et al. NPJ Sci Food. 2025;9(NA). PMC12669674, F8
Possible Homo sapiens genes, matched automatically to the figure's text: MYOG, MYBPH, MSTN, GCLC, ALPL, FOXO3, MTOR

Caption: Potential mechanism of perennial ryegrass improving meat quality in meat geese via gut microbiota-mediated SCFAs/AMPK/Akt-mTOR signaling pathway
